Sarizotan hydrochloride (USAN)
KEGG drug D05804
Also called: EMD 128130

Properties
  Formula: C22H21FN2O. HCl
  Exact mass: 384.1405
  Mol weight: 384.87

Efficacy
  Antiparkinsonian

Targets
  HTR1A
  DRD2

Pathways of the targets
  Neuroactive ligand-receptor interaction (hsa04080)
  Serotonergic synapse (hsa04726)
  Dopaminergic synapse (hsa04728)
  Parkinson disease (hsa05012)

Class
  Neuropsychiatric agent
  DG01483  5-HT1A-receptor agonist

Classification
  Drug groups > Neuropsychiatric agent > DG01483  5-HT1A-receptor agonist
  Target-based classification of drugs > G Protein-coupled receptors > Rhodopsin family > Dopamine > DRD2
  Target-based classification of drugs > G Protein-coupled receptors > Rhodopsin family > Serotonin > HTR1A

Comment
  Treatment-associated dyskinesia in Parkinson's disease

Cross-references
  CAS: 195068-07-6
  PubChem: 47207465
  LigandBox: D05804
